# Abeta-ACHE complex

Organism: Homo sapiens
Source: CORUM
Cell line: human brain
Purification: immunocytochemistry
Reference: PMID 8480510

ACHE is associated with the amyloid protein from very early stages, when the beta-pleated structure is being formed. AChE and Abeta form stable macromolecular complexes. These complexes involving acetylcholinesterase and amyloid-beta peptide change the biochemical properties of the enzyme and increase the neurotoxicity of Alzheimer's fibrils. The toxicity of AChE-amyloid complexes is higher than that of Abeta aggregates alone (PMID: 8480510, 9547230). Since amyloid-beta was not specified from the authors, amyloid-beta precursor protein (APP) was used for annotation.

Subunits (2):
- ACHE (acetylcholinesterase (Yt blood group)): Acetylcholinesterase
- APP (amyloid beta precursor protein): Amyloid-beta precursor protein

Synonyms: Amyloid beta peptide-ACHE complex
Functions: amyloid-beta binding; acetylcholinesterase activity
Disease: AChE associated with beta-amyloid deposits present in Alzheimer’s brain may be a relevant factor in triggering the neurodegeneration induced by senile plaques in specific regions of the brain (PMID: 9547230).
Drugs: Cholinesterase inhibitors enhance cholinergic transmission directly by inhibiting the enzyme acetylcholinesterase (AChE) which hydrolyses acetylcholine. AChE inhibition has been documented as a critical target for the effective management of Alzheimer Disease (AD) by an increase in the availability of acetylcholine in the brain regions and decrease in the Abeta deposition. Dual binding site inhibitors bind to both active and peripheral sites of AChE and thus, inhibit amyloid formation which is beneficial for the treatment in AD. Tacrine, donepezil, rivastigmine and galantamine are clinically employed AChE inhibitors for the management of AD (PMID: 23435942). Tacrine was withdrawn from the market in 2013 due to its hepatotoxicity (PMID: 31311169). Aducanumab reduced brain amyloid-beta plaques in a time- and dose-dependent manner and a slowed decline in cognition in the high-dose treated group. It has been the first drug targeting the AD pathologic hallmark and has effectively reduced the clinical progression of the disease, however, was only effective in the mild or early stages of AD (PMID: 36775284). Lecanemab (Leqembi) did not slow cognitive decline in APOE4 carriers; rather, it enhanced the decline in study participants with 2 APOE4 genes (PMID: 37676096).
